DDT
Pediculus humanus capitis, Comparative Toxicogenomics Database, MeSH D003634

Interactions in context:
- SCN1A protein affects the susceptibility to DDT (PMID 20487671)
